PtsR regulon
Bifidobacterium adolescentis ATCC 15703, RegPrecise 3

Biological process: Carbohydrate metabolism
Regulator family: LacI
Regulator locus tag: BAD_0164
Regulog: PtsR - Bifidobacteriaceae
Regulator type: Transcription factor
Size: 1 genes in 1 operons
Method: comparative genomics reconstruction; positions are relative to the first gene's start codon

Regulated operons:
- ptsI. Site: CACAGAAAACGTTTACCGGT at -138 (score 6). Genes: ptsI (BAD_0166): PTS system, enzyme I.
